Marveld2 (MGI:MGI:2446166)
GO-CAM causal activity model. Organism: Mus musculus.

Annotated activities:
- Marveld2 acts causally upstream of or within sensory perception of sound [PMID 23979167]
- Marveld2 acts causally upstream of or within cell-cell junction organization (occurs in epithelial cell; occurs in cochlea) [PMID 23979167]
- Marveld2 acts causally upstream of or within cell-cell junction organization [PMID 16365161]
Other statements:
- Marveld2 (located in Schmidt-Lanterman incisure (part of sciatic nerve; part of myelinating Schwann cell)) [PMID 21097846]
- Marveld2 (located in bicellular tight junction (part of epithelial cell; part of inner ear epithelium)) [PMID 17186462]
- Marveld2 (located in bicellular tight junction (part of epithelial cell; part of metanephros epithelium)) [PMID 16365161]
- Marveld2 (located in bicellular tight junction (part of epithelial cell; part of small intestine epithelium)) [PMID 16365161]
- Marveld2 (located in bicellular tight junction (part of scala media; part of epithelial cell)) [PMID 23979167]
- Marveld2 (located in bicellular tight junction (part of stomach epithelium; part of epithelial cell)) [PMID 16365161]
- Marveld2 (located in bicellular tight junction) [GO_REF:0000008]
- Marveld2 (located in paranodal junction (part of myelinating Schwann cell; part of sciatic nerve)) [PMID 21097846]
- Marveld2 (located in tricellular tight junction) [PMID 16365161]